alpha-N-acetylglucosaminidase
EC 3.2.1.50
Class: Hydrolases > Glycosylases > Glycosidases, i.e. enzymes that hydrolyse O- and S-glycosyl compounds
Systematic name: alpha-N-acetyl-D-glucosaminide N-acetylglucosaminohydrolase
Also called: alpha-acetylglucosaminidase; N-acetyl-alpha-D-glucosaminidase; N-acetyl-alpha-glucosaminidase; alpha-D-2-acetamido-2-deoxyglucosidase

Reaction:
Hydrolysis of terminal non-reducing N-acetyl-D-glucosamine residues in N-acetyl-alpha-D-glucosaminides

Reactions in KEGG:
G13038 + H2O <=> G13039 + N-Acetyl-D-glucosamine (R07816)

Pathways:
Glycosaminoglycan degradation (map00531)
Metabolic pathways (map01100)

Comment:
Hydrolyses UDP-N-acetylglucosamine.

Orthologs:
alpha-N-acetylglucosaminidase (NAGLU, K01205): human NAGLU; Arabidopsis CYL1

History:
EC 3.2.1.50 created 1972

References:
von Figura K. Human alpha-N-acetylglucosaminidase. 1. Purification and properties. Eur J Biochem 80:523-33 (1977) PMID:411658
von Figura K. Human alpha-n-acetylglucosaminidase. 2. Activity towards natural substrates and multiple recognition forms. Eur J Biochem 80:535-42 (1977) PMID:923593
Weissmann B et al. Mammalian alpha-acetylglucosaminidase. Enzymic properties, tissue distribution, and intracellular localization. Biochemistry 6:207-14 (1967) PMID:4291567
Werries E et al. Separation of N-acetyl-alpha-glucosaminidase and N-acetyl-alpha-galactosaminidase from ox spleen. Cleavage of the O-glycosidic linkage between carbohydrate and polypeptide in ovine and bovine submaxillary glycoprotein by N-acetyl-alpha-galactosaminidase. Eur J Biochem 10:445-9 (1969) PMID:5348072
